cholesteryl ester
Type: small molecule
Organism: Homo sapiens
Identifier: CHEBI:17002

Curated causal relations that act on it:
SOAT1 (Sterol O-acyltransferase 1) down-regulates the quantity of cholesteryl ester (small molecule) by chemical modification.
  Evidence (PMID 31848472; Homo sapiens): Excess cholesterol is esterified by acyl coenzyme A:cholesterol acyltransferase (ACAT; also known as SOAT) to cholesteryl esters